A drug

Properties
- Formula: C7H7NO2
- Exact mass: 137.0477
- Mol weight: 137.14

Efficacy
- Vasodilator

Name of this drug: Methyl nicotinate (USAN)
KEGG drug D04991
Also called: Heat spray (TN)

Classification
- Anatomical Therapeutic Chemical (ATC) classification > C CARDIOVASCULAR SYSTEM > C04 PERIPHERAL VASODILATORS > C04A PERIPHERAL VASODILATORS > C04AC Nicotinic acid and derivatives > C04AC01 Nicotinic acid
- Anatomical Therapeutic Chemical (ATC) classification > C CARDIOVASCULAR SYSTEM > C10 LIPID MODIFYING AGENTS > C10A LIPID MODIFYING AGENTS, PLAIN > C10AD Nicotinic acid and derivatives > C10AD02 Nicotinic acid

Comment
- Nicotinic acid derivative
- ATC code: C04AC01 C10AD02
- Chemical structure group: DG00282
- Product (DG00282): D00049<US>

Cross-references
- CAS: 93-60-7
- PubChem: 47206721
- LigandBox: D04991
- NIKKAJI: J39.098D
